One subsystem of iJN1463, a genome-scale metabolic model of Pseudomonas putida KT2440: 17 reactions and 17 genes.

1. ATP phosphoribosyltransferase, EC 2.4.2.17
   ATP + 5-Phospho-alpha-D-ribose 1-diphosphate → Diphosphate + 1-(5-Phosphoribosyl)-ATP  (cytosol)
   Genes: hisG [PP_0965] and hisZ [PP_4890]

2. Phosphoribosyl-ATP pyrophosphatase, EC 3.6.1.31
   H2O + 1-(5-Phosphoribosyl)-ATP → H+ + Diphosphate + 1-(5-Phosphoribosyl)-AMP  (cytosol)
   Genes: hisE [PP_5015]

3. Phosphoribosyl-AMP cyclohydrolase, EC 3.5.4.19
   H2O + 1-(5-Phosphoribosyl)-AMP → 1-(5-Phosphoribosyl)-5-[(5-phosphoribosylamino)methylideneamino]imidazole-4-carboxamide  (cytosol)
   Genes: hisI [PP_5014]

4. 1-(5-phosphoribosyl)-5-[(5-phosphoribosylamino)methylideneamino)imidazole-4-carboxamide isomerase, EC 5.3.1.16
   1-(5-Phosphoribosyl)-5-[(5-phosphoribosylamino)methylideneamino]imidazole-4-carboxamide ⇌ 5-[(5-phospho-1-deoxyribulos-1-ylamino)methylideneamino]-1-(5-phosphoribosyl)imidazole-4-carboxamide  (cytosol)
   Genes: hisA [PP_0292]

5. Imidazole-glycerol-3-phosphate synthase, EC 4.1.3.-, 2.4.2.-
   L-Glutamine + 5-[(5-phospho-1-deoxyribulos-1-ylamino)methylideneamino]-1-(5-phosphoribosyl)imidazole-4-carboxamide → 5-Amino-1-(5-Phospho-D-ribosyl)imidazole-4-carboxamide + D-erythro-1-(Imidazol-4-yl)glycerol 3-phosphate + L-Glutamate + H+  (cytosol)
   Genes: hisF [PP_0293] and hisH [PP_0290]

6. Imidazoleglycerol-phosphate dehydratase, EC 4.2.1.19
   D-erythro-1-(Imidazol-4-yl)glycerol 3-phosphate → H2O + 3-(Imidazol-4-yl)-2-oxopropyl phosphate  (cytosol)
   Genes: hisB [PP_0289]

7. Histidinol-phosphate transaminase, EC 2.6.1.9
   L-Glutamate + 3-(Imidazol-4-yl)-2-oxopropyl phosphate → 2-Oxoglutarate + L-Histidinol phosphate  (cytosol)
   Genes: hisC [PP_0967]

8. Histidinol-phosphatase, EC 3.1.3.15
   H2O + L-Histidinol phosphate → L-Histidinol + Phosphate  (cytosol)
   Genes: gmhB [PP_0059]

9. Histidinol dehydrogenase, EC 1.1.1.23
   H2O + L-Histidinol + 2 NAD+ → 3 H+ + L-Histidine + 2 NADH  (cytosol)
   Genes: hisD [PP_0966]

10. Histidase r, EC 4.3.1.3
   L-Histidine → Ammonium + Urocanate  (cytosol)
   Genes: hutH [PP_5032]

11. Urocanase, EC 4.2.1.49
   H2O + Urocanate → 4-Imidazolone-5-propanoate  (cytosol)
   Genes: hutU [PP_5033]

12. Imidazolonepropionase, EC 3.5.2.7
   4-Imidazolone-5-propanoate + H2O → N-Formimidoyl-L-glutamate + H+  (cytosol)
   Genes: hutI [PP_5030]

13. N formimino L glutamate inimohydrolase
   N-Formimidoyl-L-glutamate + H2O + H+ → N-Formyl-L-glutamate + Ammonium  (cytosol)
   Genes: hutF [PP_5036]

14. N Formyl L glutamate amidohydrolase
   N-Formyl-L-glutamate + H2O → Formate + L-Glutamate  (cytosol)
   Genes: hutG [PP_5029]

15. Histidinol dehydrogenase, cytosol, EC 1.1.1.23
   H2O + L-Histidinol + 2 NAD+ → 4 H+ + L-Histidine + 2 NADH  (cytosol)
   Genes: hisD [PP_0966]

16. 1-(5-phosphoribosyl)-5-[(5-phosphoribosylamino)methylideneamino)imidazole-4-carboxamide isomerase, EC 5.3.1.16
   1-(5-Phosphoribosyl)-5-[(5-phosphoribosylamino)methylideneamino]imidazole-4-carboxamide → 5-[(5-phospho-1-deoxyribulos-1-ylamino)methylideneamino]-1-(5-phosphoribosyl)imidazole-4-carboxamide  (cytosol)
   Genes: hisA [PP_0292] or hisF [PP_0293]

17. Phosphoribosyl-AMP cyclohydrolase, EC 3.5.4.19
   H2O + 1-(5-Phosphoribosyl)-AMP → 1-(5-Phosphoribosyl)-5-[(5-phosphoribosylamino)methylideneamino]imidazole-4-carboxamide  (cytosol)
   Genes: PP_3320 or hisI [PP_5014]

Genes: hutF, hutH, hisD, gmhB, hisC, hisF, hisH, hisB, hutI, hutG, hisI, hisE, hisA, hutU, PP_3320, hisG, hisZ

Subsystem: Histidine Metabolism